7-nitro-1H-indole-2-carboxylic acid (4-(1-(guanidinohydrazone)ethyl)phenyl)amide
Homo sapiens, Comparative Toxicogenomics Database, MeSH C545735

Effects on cell and tissue processes:
- 7-nitro-1H-indole-2-carboxylic acid (4-(1-(guanidinohydrazone)ethyl)phenyl)amide results in decreased mitotic DNA replication checkpoint signaling, in Lung, Cell Line, Tumor (PMID 29074359)
- 7-nitro-1H-indole-2-carboxylic acid (4-(1-(guanidinohydrazone)ethyl)phenyl)amide inhibits the reaction [Aristolochic Acids results in increased mitotic G2 DNA damage checkpoint signaling], in Kidney Tubules, Epithelial Cells, Cell Line (PMID 24792323)
